Leukemia inhibitory factor receptor
Class: catalytic receptor
Family: IL-6 receptor family
Subunits: Leukemia inhibitory factor receptor|Interleukin-6 receptor, β subunit

Ligands:
- Endogenous: LIF [LIF] (agonist; human)
- Endogenous: cardiotrophin-1 [CTF1] (agonist; human)
- Endogenous: oncostatin M [OSM] (agonist; human)